GTP cyclohydrolase II (Monofunctional riboflavin biosynthesis protein RIBA 2, chloroplastic, RIBA2, UniProt Q6NLQ7)

Organism: Arabidopsis thaliana
Cofactors: Magnesium
EC: 4.1.99.12

Reactions catalysed:
Guanosine triphosphate + 3 Water => Formic acid + Pyrophosphate + 2,5-Diamino-6-(5-phospho-D-ribosylamino)pyrimidin-4(3H)-one

Function:
Involved in riboflavin biosynthesis. Catalyzes the conversion of D-ribulose 5-phosphate to formate and 3,4-dihydroxy-2-butanone 4-phosphate. RIBA2 and RIBA3 together are not able to complement the loss of function of RIBA1.